Organism: Clostridium butyricum 5521
Source: RegPrecise 3
Regulator type: RNA regulatory element
Size: 4 genes in 3 operons
Method: comparative genomics reconstruction; positions are relative to the first gene's start codon

Regulated operons:
Operon trpE-trpG
  Element: AAATTTGGGTGGCAC... at -130 (score 22.7)
  trpE (CBY_1065): Anthranilate synthase, aminase component (EC 4.1.3.27) # TrpAa
  trpG (CBY_1064): Anthranilate synthase, amidotransferase component (EC 4.1.3.27) @ Para-aminobenzoate synthase, amidotransferase component (EC 2.6.1.85) # TrpAb@PabAb
Operon trpS
  Element: AATAAATCCAATGAA... at -350 (score 76.5)
  trpS (CBY_3915): Tryptophanyl-tRNA synthetase (EC 6.1.1.2) ## proteobacterial type
Operon trpP
  Element: ATTAAATTCCAGGAA... at -456 (score 92.3)
  trpP (CBY_3675): Substrate-specific component TrpP of tryptophan ECF transporter

Regulon: T-box(Trp) regulon
Biological process: Amino acid metabolism
Effector: Trp-tRNA
Regulator family: RF00230
Regulog: T-box(Trp) - Clostridiaceae
